Isopentenyl diphosphate biosynthesis via DXP pathway in Neisseria gonorrhoeae (strain NCCP11945)

Class: Isoprenoid biosynthesis

Sub-pathway: isopentenyl diphosphate from 1-deoxy-D-xylulose 5-phosphate
Step 2 of 6: 2-C-methyl-D-erythritol 4-phosphate cytidylyltransferase, gene ispD (NGK_0824), UniProt B4RL14, EC 2.7.7.60
  2-C-methyl-D-erythritol 4-phosphate + CTP + H(+) = 4-CDP-2-C-methyl-D-erythritol + diphosphate [RHEA:13429]
  Evidence for the pathway: by sequence model
Step 3 of 6: 4-diphosphocytidyl-2-C-methyl-D-erythritol kinase, gene ispE (NGK_0610), UniProt B4RKF0, EC 2.7.1.148
  4-CDP-2-C-methyl-D-erythritol + ATP = 4-CDP-2-C-methyl-D-erythritol 2-phosphate + ADP + H(+) [RHEA:18437]
  Evidence for the pathway: by sequence model
Step 5 of 6: 4-hydroxy-3-methylbut-2-en-1-yl diphosphate synthase (flavodoxin), gene ispG (NGK_1324), UniProt B4RMG4, EC 1.17.7.3
  (2E)-4-hydroxy-3-methylbut-2-enyl diphosphate + oxidized [flavodoxin] + H2O + 2 H(+) = 2-C-methyl-D-erythritol 2,4-cyclic diphosphate + reduced [flavodoxin] [RHEA:43604]
  Cofactors: [4Fe-4S] cluster
  Evidence for the pathway: by sequence model
Step 6 of 6: 4-hydroxy-3-methylbut-2-enyl diphosphate reductase, gene ispH (NGK_0106), UniProt B4RPZ2, EC 1.17.7.4
  isopentenyl diphosphate + 2 oxidized [2Fe-2S]-[ferredoxin] + H2O = (2E)-4-hydroxy-3-methylbut-2-enyl diphosphate + 2 reduced [2Fe-2S]-[ferredoxin] + 2 H(+) [RHEA:24488]
  dimethylallyl diphosphate + 2 oxidized [2Fe-2S]-[ferredoxin] + H2O = (2E)-4-hydroxy-3-methylbut-2-enyl diphosphate + 2 reduced [2Fe-2S]-[ferredoxin] + 2 H(+) [RHEA:24825]
  Cofactors: [4Fe-4S] cluster
  Evidence for the pathway: by sequence model
